Text mining of the figure suggests these Homo sapiens genes: TLR3, TLR7, MYD88, TBK1, IRAK4, IRAK1, IRF3

Caption: Type I IFN gene expression. Detection of viral ssRNA and dsRNA leads to transactivation of IFN-α and IFN-β promotors by IRF-7 and IRF-3. IRF-3 is phosphorylated by the kinases IKKε and TBK-1 which in turn are activated by the intracellular RNA-sensor proteins RIG-I and MDA5. RIG-I preferentially senses 5’triphosphorylated ssRNAs (pppRNA) whereas MDA-5 recognizes dsRNA. Cardif (also termed IPS-1/MAVS/VISA) serves as an adaptor protein connecting RNA sensing and IRF-3 phosphorylation. A second dsRNA signaling pathway involves endosomal TLR-3 and the adaptor protein TRIF which also activates IKKε and TBK-1. The endosomal ssRNA receptor TLR7 utilizes the adaptor protein MyD88 to stimulate IFN-α synthesis via the kinases IRAK4 and IRAK1 and the transcription factor IRF-7.
Paper: Interaction of hepatitis C virus with the type I interferon system. Friedemann Weber. World J Gastroenterol. 2007 Sep 28;13(36):4818-4823. PMC4611759, Figure 1
Pathway figure: Type I IFN gene expression
